SCF(COI1) ubiquitin ligase complex, variant CUL2-RBX1A-ASK4
Organism: Arabidopsis thaliana
Complex Portal accession: CPX-1474
Also called: Cullin-RING ubiquitin Ligase 1 complex; Cullin-Really Interesting New Gene E3 Ligase 1; Cullin-RING E3 ubiquitin ligase 1; SCF-COI1 ubiquitin-ligase complex; CRL1 complex; Cullin-RING Ligase 1 complex
Assembly: Heterotetramer

SCF(COI1) is a member of the SCF (Skp1-Cullin-F-box) E3 ubiquitin ligase family, which catalyse the last step of ubiquitination cascade, promoting transfer of ubiquitin from an E2 enzyme to form a covalent bond with a substrate lysine. It perceives jasmonate signal and degrades Jasmonate ZIM Domain (JAZ) proteins, which repress the transcription factor MYC2 (Q39204) that binds to cis-acting elements of jasmonate response genes.

Properties: CUL2 is rigid and elongated and functions as a scaffold in the complex. ASK4 binds to the N-terminal Cullin repeat region 1 of CUL2 (CR1) and acts as an adapter recruiting the F-box protein COI1 which binds jasmonate and the substrate JAZ proteins. RBX1A binds to the C-terminal cullin-homology domain of CUL2 (CH) and recruits the E2 enzyme. N-terminal tri-helical F-box motif of COI1 binds to ASK4 via its C-terminal horseshoe-shaped solenoid domain formed by 18 tandem leucine-rich repeats (LRR). The top surface of the COI1 LRR domain has three long intra-repeat loops (loop-2, loop-12 and loop-14) that are involved in hormone and polypeptide substrate binding. The short Glu200-Val220 sequence of JAZ family protein TIFY10A (Q9LMA8) functions as the JAZ1 degron. Inositol pentakisphosphate functions as a cofactor of COI1 and potentiates jasmonate perception by the complex.

Gene Ontology: jasmonic acid mediated signaling pathway (GO:0009867); response to jasmonic acid (GO:0009753); SCF ubiquitin ligase complex (GO:0019005)

Components:
- jasmonates (CHEBI:24937), 1 copy
- zinc(2+) (CHEBI:29105), 3 copies
- COI1 (Coronatine-insensitive protein 1, UniProt O04197), 1 copy
- RBX1A (RING-box protein 1a, UniProt Q940X7), 1 copy
- ASK4 (SKP1-like protein 4, UniProt Q9LNT9), 1 copy
- CUL2 (Cullin-2, UniProt Q9SRZ0), 1 copy

EC: 2.3.2.27
Evidence: biological system reconstruction evidence based on inference from background scientific knowledge used in manual assertion (ECO:0005547)
References: PMID 20927106, PMID 21554755